Kinetic measurements of one enzymatic reaction
Aquifex aeolicus: laccase (EC 1.10.3.2).
  - forward direction

Reaction: O2 + Acid Black 194 <-> 2 H2O + Oxidized donor (SABIO-RK)